MNXR168951: reaction in the MetaNetX namespace

Reaction: 2 Fe(II)-[cytochrome b5] (MNXM1090125) + 4alpha-formyl-5alpha-cholest-8-en-3beta-ol (MNXM1103809) + O2 (MNXM735438) = 2 Fe(III)-[cytochrome b5] (MNXM1090126) + 4alpha-carboxy-5alpha-cholest-8-ene-3beta-ol (MNXM726071) + H2O (WATER)
Not balanced or not checked.
Compounds:
- Fe(II)-[cytochrome b5] (MNXM1090125; rheaG:10438)
- 4alpha-formyl-5alpha-cholest-8-en-3beta-ol (MNXM1103809; chebi:87054), C28H46O2, charge 0, SMILES CC(C)CCC[C@@H](C)[C@H]1CC[C@H]2C3=C(CC[C@]12C)[C@@]1(C)CC[C@H](O)[C@@H](C=O)[C@@H]1CC3
- O2 (MNXM735438; chebi:15379), O2, charge 0, SMILES O=O
- Fe(III)-[cytochrome b5] (MNXM1090126; rheaG:10439)
- 4alpha-carboxy-5alpha-cholest-8-ene-3beta-ol (MNXM726071; chebi:87055), C28H45O3, charge -1, SMILES CC(C)CCC[C@@H](C)[C@H]1CC[C@H]2C3=C(CC[C@]12C)[C@@]1(C)CC[C@H](O)[C@@H](C(=O)[O-])[C@@H]1CC3
- H2O (WATER; mnx:WATER), H2O, charge 0, SMILES [H]O[H]

The same reaction in each source database:
- Rhea 46844: 4alpha-formyl-5alpha-cholest-8-en-3beta-ol + 2 Fe(II)-[cytochrome b5] + O2 + H(+) = 4alpha-carboxy-5alpha-cholest-8-ene-3beta-ol + 2 Fe(III)-[cytochrome b5] + H2O
